FBP2 (Homo sapiens): relations recorded in Comparative Toxicogenomics Database
Pathway Commons computed the links between genes from records about chemicals. Many just mean that two genes share a chemical or a treatment in the cited papers.

FBP2 is affected by 15-acetyldeoxynivalenol [PMID 23792671]; 5-aza-2'-deoxycytidine [PMID 18938139]; CGP 52608 [PMID 28238834]; N(alpha)-methyl-L-tryptophan [PMID 31054353]; arsenite(3-) [PMID 23974009]; benzo[a]pyrene [PMID 22316170]; benzo[e]pyrene [PMID 30157460]; bis(2-ethylhexyl) phthalate [PMID 31163220]; isotretinoin [PMID 20436886]; methapyrilene [PMID 30157460]; trichostatin A [PMID 18938139].
FBP2 is in a complex with RORA.